(S)-allantoin degradation in Escherichia coli O1:K1 / APEC

Class: Nitrogen metabolism

Member: Ureidoglycolate lyase, gene allA (Ecok1_04670), UniProt A1A8H1, EC 4.3.2.3
  (S)-ureidoglycolate = urea + glyoxylate [RHEA:11304]
  Cofactors: Ni(2+)
  Evidence for the pathway: by sequence model

Sub-pathway: allantoate from (S)-allantoin
Step 1 of 1: Allantoinase, gene allB (Ecok1_04730), UniProt A1A8H7, EC 3.5.2.5
  (S)-allantoin + H2O = allantoate + H(+) [RHEA:17029]
  Cofactors: Zn(2+)
  Function: Catalyzes the conversion of allantoin (5-ureidohydantoin) to allantoic acid by hydrolytic cleavage of the five-member hydantoin ring.
  Evidence for the pathway: by sequence model
